MNXR123738: steroid 11beta-monooxygenase

Reaction: 2 an oxidized adrenodoxin (MNXM1195) + corticosterone (MNXM730568) + H2O (WATER) = 2 H(+) (MNXM1) + 21-hydroxyprogesterone (MNXM730534) + O2 (MNXM735438) + 2 a reduced  adrenodoxin (MNXM804)
Mass and charge balanced.
EC numbers: 1.14.15.4 (steroid 11beta-monooxygenase)

The same reaction in each source database:
- MetaCyc RXN66-359: 11-deoxycorticosterone + 2 a reduced  adrenodoxin + dioxygen + 2 H+ => corticosterone + H2O + 2 an oxidized adrenodoxin
- ModelSEED rxn40806: O2 + 2 H+ + DOC + 2 Reduced-adrenal-ferredoxins = H2O + Corticosterone + 2 Oxidized-adrenal-ferredoxins
